# Dacthal
KEGG compound C14744
Also called: Chlorthal-dimethyl; Dimethyl 2,3,5,6-tetrachloroterephthalate

Properties:
Formula: C10H6Cl4O4
Exact mass: 329.9020
Mol weight: 331.96

Classification:
Pesticides > Pesticides > Herbicides > Benzoic acid herbicides

Cross-references:
CAS: 1861-32-1
PubChem: 17395742
ChEBI: 34664
NIKKAJI: J1.785J
